A biochemical reaction

Equation:
Cyclohexane-1-carbonyl-CoA + NADP+ <=> Cyclohex-1-ene-1-carbonyl-CoA + NADPH + H+

Compounds:
  NADPH (C00005, C21H30N7O17P3)
  NADP+ (C00006, C21H29N7O17P3)
  H+ (C00080, H)
  Cyclohex-1-ene-1-carbonyl-CoA (C09811, C28H44N7O17P3S)
  Cyclohexane-1-carbonyl-CoA (C09823, C28H46N7O17P3S)

Substrate-product pairs:
  Cyclohex-1-ene-1-carbonyl-CoA / Cyclohexane-1-carbonyl-CoA (RC02035)

The reaction described above: cyclohexane-1-carbonyl-CoA:NADP+ 1-oxidoreductase
KEGG reaction R12453

Enzymes:
  cyclohexane-1-carbonyl-CoA reductase (NADP+) (EC 1.3.1.120)

Cross-references:
  RHEA: 59991
